MNXR119757: reaction in the MetaNetX namespace

Reaction: (2R,3E)-phycocyanobilin (MNXM1100591) + 2 H(+) (MNXM1) = (3Z)-Phycocyanobilin (MNXM733826)
Mass and charge balanced.
EC numbers: 5.2.1

The same reaction in each source database:
- MetaCyc RXN-15986: (2R,3Z)-phycocyanobilin => (2R,3E)-phycocyanobilin
- ModelSEED rxn46230: (3Z)-Phycocyanobilin = (2R,3E)-phycocyanobilin
